Glycan: (Gal)2 (GalNAc)1 (Glc)1 (Neu5Ac)1 (Cer)1
KEGG glycan G10356

Properties:
* Mass: 980.9 (Cer)
* Composition: (Gal)2 (GalNAc)1 (Glc)1 (Neu5Ac)1 (Cer)1

Cross-references:
* CCSD
* GlyTouCan: G50733RG
* JCGGDB: JCGG-STR006066
